Pathway: (R)-pantothenate biosynthesis
Organism: Flavobacterium psychrophilum (strain ATCC 49511 / DSM 21280 / CIP 103535 / JIP02/86)

Class: Cofactor biosynthesis

Sub-pathway: beta-alanine from L-aspartate
Step 1 of 1: Aspartate 1-decarboxylase, gene panD (FP0107), UniProt A6GVV2, EC 4.1.1.11
  L-aspartate + H(+) = beta-alanine + CO2 [RHEA:19497]
  Cofactors: pyruvate
  Location: Cytoplasm
  Function: Catalyzes the pyruvoyl-dependent decarboxylation of aspartate to produce beta-alanine.
  Evidence for the pathway: by sequence model

Sub-pathway: (R)-pantothenate from (R)-pantoate and beta-alanine
Step 1 of 1: Pantothenate synthetase, gene panC (FP0108), UniProt A6GVV3, EC 6.3.2.1
  (R)-pantoate + beta-alanine + ATP = (R)-pantothenate + AMP + diphosphate + H(+) [RHEA:10912]
  Location: Cytoplasm
  Evidence for the pathway: by sequence model
